trp (ZFIN:ZDB-GENE-070117-2436)
GO-CAM causal activity model. Organism: Danio rerio.

Annotated activities:
- ZDB-GENE-070117-2436 acts causally upstream of or within liver development [PMID 9007249]